mating projection formation (GO:0031382), mating projection tip cell wall disassembly (GO:1904541), cytogamy (GO:0000755)
Organism: Schizosaccharomyces pombe
Type: Gene Ontology causal activity model
Gene products: acp1, acp2, act1, agn1, agn2, cdc3, cdc42, cdc8, dni1, dni2, eng1, eng2, exg1, exg3, exo70, exo8, fus1, gap1, mam3, map4, myo51, myo52, prm1, psy1, ras1, rng8, rng9, scd1, scd2, sec10, sec15, sec3, sec5, sec6, sec8, sec9, shk1, shk2, syb1, twf1, ypt2, ypt3

Activities:
1. protein complex scaffold activity, enabled by scd2 [biological aspect of ancestor, mutant phenotype, physical interaction: GO_REF:0000033, PMID 31719163, PMID 7923372]
   occurs in: mating projection tip [PMID 23200991]
   part of: positive regulation of mating projection assembly [PMID 7923372]
   is constitutively upstream of step 6 (ras1 molecular adaptor activity) [biological aspect of ancestor, mutant phenotype, physical interaction: GO_REF:0000033, PMID 31719163, PMID 7923372]; step 7 (scd1 guanyl-nucleotide exchange factor activity) [biological aspect of ancestor, mutant phenotype, physical interaction: GO_REF:0000033, PMID 31719163, PMID 7923372]; step 20 (cdc42 GTPase activity) [biological aspect of ancestor, mutant phenotype, physical interaction: GO_REF:0000033, PMID 31719163, PMID 7923372]
2. structural constituent of cytoskeleton, enabled by act1 [author statement without traceable support: GO_REF:0000051]
   occurs in: mating projection tip [PMID 9490631]
   part of: cytoskeleton organization [GO_REF:0000108]
   provides input for step 4 (twf1 actin monomer sequestering activity) [author statement without traceable support: GO_REF:0000051]; step 3 (cdc3 actin monomer binding) [author statement without traceable support: GO_REF:0000051]; step 14 (filamentous actin structural constituent of cytoskeleton) [author statement without traceable support: GO_REF:0000051]
3. actin monomer binding, enabled by cdc3 [direct assay: PMID 11294914]
   occurs in: mating projection tip [PMID 9490631]
   part of: mating projection actin fusion focus assembly [PMID 9490631]
   indirectly negatively regulates (-) step 14 (filamentous actin structural constituent of cytoskeleton) [direct assay: PMID 11294914]
4. actin monomer sequestering activity, enabled by twf1 [sequence orthology: GO_REF:0000024]
   occurs in: mating projection tip [PMID 28410370]
   part of: mating projection actin fusion focus assembly [PMID 28410370]
   indirectly negatively regulates (-) step 14 (filamentous actin structural constituent of cytoskeleton) [sequence orthology: GO_REF:0000024]
5. GTPase activator activity, enabled by gap1 [direct assay, experimental, genetic interaction: PMID 1883874, PMID 24147005, PMID 29453312]
   occurs in: mating projection [PMID 29453312]
   part of: positive regulation of mating projection assembly [PMID 24147005, PMID 29453312]
   directly positively regulates (+) step 6 (ras1 molecular adaptor activity) [direct assay, experimental, genetic interaction: PMID 1883874, PMID 24147005, PMID 29453312]
6. molecular adaptor activity, enabled by ras1 [author statement supported by traceable reference: PMID 35148940]
   occurs in: mating projection actin fusion focus [PMID 29453312, PMID 36650056]
   part of: positive regulation of mating projection assembly [PMID 24147005, PMID 29453312, PMID 7923372]
   directly positively regulates (+) step 7 (scd1 guanyl-nucleotide exchange factor activity) [author statement supported by traceable reference: PMID 35148940]
7. guanyl-nucleotide exchange factor activity, enabled by scd1 [experimental: PMID 7923372]
   occurs in: mating projection tip [PMID 12972551, PMID 23200991]
   part of: positive regulation of mating projection assembly [PMID 24147005]
   directly positively regulates (+) step 20 (cdc42 GTPase activity) [experimental: PMID 7923372]
8. protein binding, enabled by rng8 [physical interaction: PMID 24798735]
   occurs in: formin-nucleated actin cable [PMID 24798735]
   part of: mating projection actin fusion focus assembly [PMID 28410370]
   directly positively regulates (+) step 10 (myo51 microfilament motor activity) [physical interaction: PMID 24798735]
9. protein binding, enabled by rng9 [physical interaction: PMID 24798735]
   occurs in: mating projection actin fusion focus [PMID 28410370]
   part of: mating projection actin fusion focus assembly [PMID 28410370]
   directly positively regulates (+) step 10 (myo51 microfilament motor activity) [physical interaction: PMID 24798735]
10. microfilament motor activity, enabled by myo51 [direct assay: PMID 20705471, PMID 24798735]
   occurs in: mating projection actin fusion focus [PMID 25825517]
   part of: actin filament-based movement (part of mating projection actin fusion focus assembly) [PMID 25825517]
   is causally upstream of, positive effect (+) step 14 (filamentous actin structural constituent of cytoskeleton) [author statement supported by traceable reference: PMID 41335110]
11. cell adhesion mediator activity, enabled by mam3 [sequence orthology: GO_REF:0000024]
   occurs in: mating projection tip [GO_REF:0000111]
   part of: agglutination involved in conjugation with cellular fusion [PMID 28410370]
   is causally upstream of, positive effect (+) step 13 (fus1 molecular template activity) [sequence orthology: GO_REF:0000024]
12. cell-cell adhesion mediator activity, enabled by map4 [author statement supported by traceable reference: PMID 35148940]
   occurs in: mating projection tip [PMID 16857197]
   part of: agglutination involved in conjugation with cellular fusion [PMID 16857197]
   is causally upstream of, positive effect (+) step 13 (fus1 molecular template activity) [author statement supported by traceable reference: PMID 35148940]
13. molecular template activity, enabled by fus1 [author statement without traceable support: GO_REF:0000051]
   occurs in: mating projection actin fusion focus [GO_REF:0000111]
   part of: mating projection actin fusion focus assembly [PMID 25825517, PMID 34382996]
   directly positively regulates (+) step 14 (filamentous actin structural constituent of cytoskeleton) [biological aspect of ancestor: GO_REF:0000033]
14. structural constituent of cytoskeleton, enabled by filamentous actin (made of act1) [biological aspect of ancestor: GO_REF:0000033]
   occurs in: mating projection actin fusion focus [PMID 41335110]
   part of: mating projection actin fusion focus assembly [PMID 41335110]
   provides input for step 17 (acp1 actin filament binding); step 16 (acp2 actin filament binding); step 15 (cdc8 actin lateral binding); step 19 (fus1 molecular condensate scaffold activity) [biological aspect of ancestor: GO_REF:0000033]
15. actin lateral binding, enabled by cdc8 [direct assay: PMID 17452625]
   occurs in: mating projection actin fusion focus [GO_REF:0000111]
   part of: mating projection actin fusion focus assembly [PMID 35148940]
16. actin filament binding, enabled by acp2 [direct assay: PMID 15743909]
   occurs in: mating projection actin fusion focus [GO_REF:0000111]
   part of: mating projection actin fusion focus assembly [PMID 28410370, PMID 31495586]
17. actin filament binding, enabled by acp1 [direct assay: PMID 15743909]
   occurs in: mating projection actin fusion focus [GO_REF:0000111]
   part of: mating projection actin fusion focus assembly [PMID 31495586]
18. microfilament motor activity, enabled by myo52 [direct assay: PMID 20705471]
   occurs in: mating projection actin fusion focus [PMID 25825517, PMID 27022830, PMID 34382996]
   part of: actin filament-based movement (part of mating projection actin fusion focus assembly) [PMID 25825517]
   is constitutively upstream of step 19 (fus1 molecular condensate scaffold activity) [direct assay: PMID 20705471]
19. molecular condensate scaffold activity, enabled by fus1 [experimental: PMID 36202103]
   occurs in: mating projection actin fusion focus [PMID 25825517]
   part of: mating projection actin fusion focus assembly [PMID 25825517, PMID 34382996]
   is causally upstream of, positive effect (+) step 20 (cdc42 GTPase activity) [experimental: PMID 41855172]
20. GTPase activity, enabled by cdc42 [direct assay: PMID 18793338]
   input: exo70; sec3
   occurs in: mating projection tip membrane
   part of: exocytosis [PMID 21899677]
   directly positively regulates (+) step 22 (shk1 protein serine/threonine kinase activity) [direct assay, experimental: PMID 18328707, PMID 18793338]; step 27 (exocyst vesicle membrane tethering activity); step 21 (shk2 protein serine/threonine kinase activity) [direct assay, experimental: PMID 18328707, PMID 18793338]
21. protein serine/threonine kinase activity, enabled by shk2 [direct assay: PMID 9660818]
   part of: cytogamy [PMID 30089908]
22. protein serine/threonine kinase activity, enabled by shk1 [direct assay: PMID 10593886]
   part of: positive regulation of conjugation with cellular fusion [PMID 9660818]
23. GTPase activity, enabled by ypt3 [biological aspect of ancestor, evidence: GO_REF:0000002, GO_REF:0000033]
   occurs in: mating projection actin fusion focus [PMID 41335110]
   part of: exocytosis [PMID 12181359]
   indirectly positively regulates (+) step 26 (myo52 microfilament motor activity) [biological aspect of ancestor, evidence: GO_REF:0000002, GO_REF:0000033]
24. guanyl-nucleotide exchange factor activity, enabled by protein
   occurs in: mating projection
   part of: exocytosis
   directly negatively regulates (-) step 25 (ypt2 GTPase activity)
25. GTPase activity, enabled by ypt2 [direct assay: PMID 20130084]
   input: sec15 [GO_REF:0000024]
   occurs in: mating projection tip [PMID 41335110]
   part of: Golgi to plasma membrane transport [GO_REF:0000024]
   directly positively regulates (+) step 27 (exocyst vesicle membrane tethering activity) [direct assay: PMID 20130084]
   indirectly positively regulates (+) step 26 (myo52 microfilament motor activity) [direct assay: PMID 20130084]
26. microfilament motor activity, enabled by myo52 [direct assay: PMID 20705471]
   occurs in: mating projection actin fusion focus [PMID 25825517, PMID 27022830, PMID 34382996]
   part of: Golgi to plasma membrane transport [PMID 41335110]
   is constitutively upstream of step 27 (exocyst vesicle membrane tethering activity) [direct assay: PMID 20705471]
27. vesicle membrane tethering activity, enabled by exocyst (made of exo70, exo8, sec10, sec15, sec3, sec5, sec6, sec8) [author statement without traceable support: GO_REF:0000051]
   occurs in: mating projection tip [GO_REF:0000111]
   part of: exocytosis [GO_REF:0000145]
   is constitutively upstream of step 28 (SNARE complex fusogenic activity)
28. fusogenic activity, enabled by SNARE complex (made of psy1, sec9, syb1) [curator inference: GO_REF:0000111]
   occurs in: mating projection tip membrane [GO_REF:0000111]
   part of: vesicle fusion to plasma membrane [GO_REF:0000111]
   directly positively regulates (+) step 29 (exg3 glucan endo-1,6-beta-glucosidase activity) [curator inference: GO_REF:0000111]
   is constitutively upstream of step 35 (agn1 glucan endo-1,3-alpha-glucosidase activity); step 33 (eng2 glucan endo-1,3-beta-D-glucosidase activity); step 32 (agn2 glucan endo-1,3-alpha-glucosidase activity); step 31 (eng1 glucan endo-1,3-beta-D-glucosidase activity); step 30 (exg1 glucan endo-1,6-beta-glucosidase activity)
29. glucan endo-1,6-beta-glucosidase activity, enabled by exg3 [direct assay: PMID 20852022]
   occurs in: mating projection actin fusion focus [PMID 25825517]
   part of: mating projection tip cell wall disassembly [PMID 25825517]
   is causally upstream of, positive effect (+) step 34 (prm1 activity) [direct assay: PMID 20852022]
30. glucan endo-1,6-beta-glucosidase activity, enabled by exg1 [direct assay: PMID 20852022]
   occurs in: mating projection actin fusion focus [PMID 25825517]
   part of: mating projection tip cell wall disassembly [PMID 25825517]
   is causally upstream of, positive effect (+) step 37 (dni1 activity) [direct assay: PMID 20852022]; step 36 (dni2 activity) [direct assay: PMID 20852022]; step 34 (prm1 activity) [direct assay: PMID 20852022]
31. glucan endo-1,3-beta-D-glucosidase activity, enabled by eng1 [direct assay: PMID 12665550, PMID 17933563]
   occurs in: mating projection actin fusion focus [PMID 25825517]
   part of: mating projection tip cell wall disassembly [PMID 25825517]
   is causally upstream of, positive effect (+) step 37 (dni1 activity) [direct assay: PMID 12665550, PMID 17933563]; step 36 (dni2 activity) [direct assay: PMID 12665550, PMID 17933563]; step 34 (prm1 activity) [direct assay: PMID 12665550, PMID 17933563]
32. glucan endo-1,3-alpha-glucosidase activity, enabled by agn2 [direct assay: PMID 15194814]
   occurs in: mating projection actin fusion focus [PMID 25825517]
   part of: mating projection tip cell wall disassembly [PMID 25825517]
   is causally upstream of, positive effect (+) step 37 (dni1 activity) [direct assay: PMID 15194814]; step 36 (dni2 activity) [direct assay: PMID 15194814]; step 34 (prm1 activity) [direct assay: PMID 15194814]
33. glucan endo-1,3-beta-D-glucosidase activity, enabled by eng2 [direct assay: PMID 19542306]
   occurs in: mating projection actin fusion focus [PMID 25825517]
   part of: mating projection tip cell wall disassembly [PMID 25825517]
   is causally upstream of, positive effect (+) step 37 (dni1 activity) [direct assay: PMID 19542306]; step 36 (dni2 activity) [direct assay: PMID 19542306]; step 34 (prm1 activity) [direct assay: PMID 19542306]
34. activity of prm1 [no data found: GO_REF:0000015]
   occurs in: mating projection tip membrane [PMID 24514900]
   part of: cytogamy [PMID 24514900]
35. glucan endo-1,3-alpha-glucosidase activity, enabled by agn1 [direct assay: PMID 15194814]
   occurs in: mating projection actin fusion focus [PMID 25825517]
   part of: mating projection tip cell wall disassembly [PMID 25825517]
   is causally upstream of, positive effect (+) step 37 (dni1 activity); step 36 (dni2 activity) [direct assay: PMID 15194814]
36. activity of dni2 [no data found: GO_REF:0000015]
   occurs in: mating projection tip membrane [PMID 29134248]
   part of: cytogamy [PMID 29134248]
37. activity of dni1 [no data found: GO_REF:0000015]
   occurs in: mating projection tip membrane [PMID 19627505, PMID 29134248]
   part of: cytogamy [PMID 19627505, PMID 29134248]